2-S-Glutathionyl acetate (cpd10559) in ModelSEED biochemistry

formula C12H17N3O8S, charge -2, mass 363.0; SMILES [NH3+][C@@H](CCC(=O)N[C@@H](CSCC(=O)[O-])C(=O)NCC(=O)[O-])C(=O)[O-]; InChIKey WBINJBFJLWYSJZ-BQBZGAKWSA-L

Synonyms: S-(acet-2-yl)-glutathione; S-(Carboxymethyl)glutathione; glutathione-S-acetate

KEGG C14862; MetaCyc CPD0-2370

Formed in:
- H2O + 2-(S-Glutathionyl)acetyl chloride => 2 H+ + Cl- + 2-S-Glutathionyl acetate (rxn04900)
- H2O + 2-(S-Glutathionyl)acetyl glutathione => GSH + H+ + 2-S-Glutathionyl acetate (rxn04927)
- H2O + 2-(S-Glutathionyl)acetyl chloride => 2-S-Glutathionyl acetate (rxn07183)
- GSH + bromoacetate <=> H+ + HBr + 2-S-Glutathionyl acetate (rxn26429)